EC 2.4.1.19: cyclomaltodextrin glucanotransferase (BRENDA) (part 16 of 18)
Reaction: Cyclizes part of a (1->4)-alpha-D-glucan chain by formation of a (1->4)-alpha-D-glucosidic bond

Cloning (continued):
- mutant enzymes H59Q, Y96M, 90-PPI-92, and DELTA(154160) are constructed and produced using a recombinant Escherichia coli with a secretive expression system extracellularly; Cytobacillus firmus [Lee 2003]
- mutant enzymes I631T, I641T and K647E are expressed in Escherichia coli BL21(DE3) cells; Geobacillus stearothermophilus [Tao 2020]
- mutant Y167H is expressed in Escherichia coli BL21(DE3) cells; Paenibacillus macerans [Yue 2013]
- mutant Y195I is expressed in Escherichia coli BL21(DE3) cells; Paenibacillus macerans [Xie 2014]
- no. 38-2 cloned and sequenced; Niallia circulans [Fujiwara 1992b, Tonkova 1998]
- no. 8 cloned, sequenced and expressed in Escherichia coli; Niallia circulans [Fujiwara 1992b, Tonkova 1998]
- nucleotide sequence determined; Klebsiella pneumoniae, Bacillus ohbensis [Nakamura 1994]
- overexpression and extracellular secretion of the recombinant alpha-cyclodextrin glycosyltransferase in Escherichia coli strain BL21(DE3), promotable by glycine, when supplemented optimally at the middle of the exponential growth phase at 1%, the enzyme production is increased by 11fold, glycine supplementation at the beginning of cell growth achieves a 1.2fold activation, overview. Glycine increases the cell membrane permeability, mechanism, overview; Paenibacillus macerans [Li 2010a]
- pET-8c vector, gene cloned and expressed in Escherichia coli BL21(DE3); Thermococcus kodakarensis [Rashid 2002]
- phylogenetic analysis; Klebsiella pneumoniae, Thermoanaerobacter sp., Bacillus sp. (in: Bacteria) [Kelly 2009]
- phylogenetic analysis, expression in Bacillus subtilis strain DB104A; Thermoanaerobacterium thermosulfurigenes [Kelly 2009]
- phylogenetic analysis, expression in Bacillus subtilis strain NA-1; Geobacillus stearothermophilus [Kelly 2009]
- phylogenetic analysis, expression in Escherichia coli strain BL21(DE3); Thermococcus sp., Anaerobranca gottschalkii [Kelly 2009]
- phylogenetic analysis, expression of the enzyme from strain BC8 in Escherichia coli strain JM103, and of the enzyme from strain BC251 in Bacillus subtilis strain DB104A; Niallia circulans [Kelly 2009]
- phylogenetic tree; Paenibacillus campinasensis [Alves-Prado 2007]
- sp. 17-1, nucleotide sequence determined; Bacillus sp. (in: Bacteria) [Nakamura 1994]
- sp. B1018, nucleotide sequence determined; Bacillus sp. (in: Bacteria) [Nakamura 1994]
- strain 1011 cloned in Escherichia coli bacteriophage lambdaD69 and recloned in Escherichia coli plasmid pBR322; Bacillus sp. (in: Bacteria) [Tonkova 1998]
- strain 1011 gene sequenced; Bacillus sp. (in: Bacteria) [Fujiwara 1992b]
- strain IFO3490, vector plasmid pTB523, gene cgtM cloned in Bacillus subtilis NA-1, sequence determined, chimeric GTAse gene constructed by using cgt-1 from Bacillus stearothermophilus NO2; Paenibacillus macerans [Fujiwara 1992b]
- strain NO2, mutant CGTases constructed from cgt1 gene and expressed in Bacillus subtilis NA-1; Geobacillus stearothermophilus [Fujiwara 1992a]
- strain NO2, vector plasmid pTB523, 3genes, cgt-1, cgt-5 and cgt-232 cloned in Bacillus subtilis NA-1, sequence determined, chimeric GTAse gene constructed by using cgt-1 and cgtM from Bacillus macerans IFO3490; Geobacillus stearothermophilus [Fujiwara 1992b]
- subcloned on pUB140, expressed in Bacillus subtilis LKS88; Geobacillus stearothermophilus [Lee 2002]
- subcloning in Escherichia coli strain JM109, expression of His-tagged wild-type and mutant enzymes in Escherichia coli strain BL21(DE3); Paenibacillus macerans [Li 2009c]
- the cyclodextrin glucanotransferase gene is cloned into plasmid pYD1, which allows regulated expression, secretion, and detection. The expression of CGTase with a-agglutinin at the N-terminal end on the extracellular surface of Saccharomyces cerevisiae is confirmed by immunofluorescence microscopy. This surface-anchored CGTase gives the yeast the ability to directly utilize starch as a sole carbon source and the ability to produce the anticipated products, cyclodextrins, as well as glucose and maltose. The resulting glucose and maltose, which are efficient acceptors in the CGTase coupling reaction, could be consumed by yeast fermentation and thus facilitated cyclodextrin production. On the other hand, ethanol produced by the yeast may form a complex with cyclodextrin and shift the equilibrium in favor of cyclodextrin production. The yeast with immobilized CGTase produces 24.07 mg/ml cyclodextrins when it is incubated in yeast medium supplemented with 4% starch; Niallia circulans [Wang 2006]

Purification:
- acetone precipitation, DEAE-cellulose column chromatography, and Sephadex G-100 gel filtration; Alkalihalobacillus lehensis [Elbaz 2015]
- AL-6; Bacillus sp. (in: Bacteria) [Tonkova 1998]
- ammonium sulfate precipitation; Alkalihalobacillus pseudalcaliphilus [Zhang 2017]
- ammonium sulfate precipitation and DEAE-cellulose column chromatography; Bacillus sp. ND1 [Upadhyay 2019]
- ammonium sulfate precipitation and Ni-NTA agarose column chromatography; Paenibacillus macerans [Han 2017]
- ammonium sulfate precipitation, DEAE-Sepharose column chromatography and Sephadex G-100 gel filtration; Parageobacillus thermoglucosidasius [Jia 2018]
- ATCC 21783; Niallia circulans [Nakamura 1976, Kato 1984, Maekelae 1988, Pongsawasdi 1988]
- ATCC 39612/Ha3-3-2; Bacillus sp. (in: Bacteria) [Nomoto 1986, Pongsawasdi 1988]
- ATCC 9995; Niallia circulans [Pongsawasdi 1988]
- beta-cyclodextrin affinity column chromatography; Bacillus sp. (in: Bacteria) [Koo 2015]
- C31; Niallia circulans [Pongsawasdi 1988]
- DEAE-Sepharose column chromatography; Geobacillus stearothermophilus [Tao 2020]
- DF9, 2 different types, smooth and rough variation; Niallia circulans [Ferrarotti 1996]
- E 192; Niallia circulans [Bovetto 1992a, Villette 1993]
- ethanol precipitation, Superdex 200 gel filtration and DEAE-Sepharose column chromatography; Bacillus sp. Y112 [Chen 2017]
- from strain E16; Alkalihalobacillus clausii [Leemhuis 2010]
- from strain H69-3; Paenibacillus campinasensis [Leemhuis 2010]
- from strain P4; Thermoanaerobacter sp. [Leemhuis 2010]
- from strain ST-12 K; Paenibacillus illinoisensis [Leemhuis 2010]
- from strains 7B, NCIM 5119 and no. 37; Cytobacillus firmus [Leemhuis 2010]
- from strains BT01 and RB01; Paenibacillus sp. [Leemhuis 2010]
- from the alkalophilic strain 20RF; Bacillus sp. (in: Bacteria) [Leemhuis 2010]
- from the alkalophilic strain 8SB; Bacillus sp. (in: Bacteria) [Leemhuis 2010]
- from the alkalophilic strains 8SB and 20RF; Bacillus sp. (in: Bacteria) [Leemhuis 2010]
- His-tag affinity column chromatography; Bacillus sp. N-227 [Wang 2017]
- HisTrap column chromatography; Paenibacillus illinoisensis [Lee 2013]
- HisTrap column chromatography, and gel filtration; uncultured Carboxydocella sp. [Ara 2015]
- HiTrap Q column chromatography; Thermoanaerobacter sp. [Xia 2017]
- INMIA 3849; Salimicrobium halophilum [Tonkova 1998]
- mutant Y167H with ammonium sulfate precipitation and Ni-NTA agarose column chromatography; Paenibacillus macerans [Yue 2013]
- native CGTase 22.9fold to homogeneity by hydrophobic interaction chromatography and starch adsorption; Paenibacillus pabuli [Jemli 2007]
- native enzyme; Haloferax mediterranei [Bautista 2012]
- native enzyme 11.4fold from strain BL-12 by ultrafiltration and beta-cyclodextrin polymer affinity chromatography; Bacillus sp. (in: Bacteria) [Jung 2007]
- native enzyme 13.7fold from strain ATCC 21783 by ultrafiltration and consecutive starch adsorption; Niallia circulans [Vassileva 2007]
- native enzyme 315fold by ammonium sulfate fractionation, beta-cyclodextrin affinity chromatography, and ultrafiltration; Lysinibacillus sphaericus [Moriwaki 2009]
- native enzyme 47fold by affinity chromatography; Cytobacillus firmus [Moriwaki 2007]
- native enzyme 99fold and recombinant enzyme 7fold from Escherichia coli both by starch adsorption, and hydrophobic interaction or beta-cyclodextrin affinity chromatography; Paenibacillus sp. [Charoensakdi 2007]
- native enzyme about 200fold from strain H69-3 by gel filtration, and one or two different steps of anion exchange chromatography; Paenibacillus campinasensis [Alves-Prado 2007]
- native enzyme by adsorption on starch, ion exchange chromatography, and gel filtration; Priestia megaterium [Pishtiyski 2008]
- native enzyme by starch adsorption and anion exchange chromatography; Paenibacillus sp. [Kaulpiboon 2010a]
- native extracellular enzyme 23.1fold from an alkalophilic strain by ultrafiltration and anion exchange chromatography to homogeneity; Cytobacillus firmus [Savergave 2008]
- natural and recombinant enzyme; Thermococcus sp. [Yamamoto 1999]
- Ni-NTA agarose column chromatography; Paenibacillus macerans [Han 2013b, Han 2020]
- Ni-NTA agarose column chromatography and Sephacryl-100 gel filtration; Paenibacillus macerans [Xie 2014]
- Ni-NTA resin column chromatography; Bacillus sp. (in: Bacteria) [Rostinawati 2015]
- Ni-Sepharose 6 column chromatography; Bacillus sp. G-825-6 [Sonnendecker 2017]
- No. 5 strain; Bacillus sp. (in: Bacteria) [Kitahata 1974]
- partial purification using a PD-10 desalting column; Thermoanaerobacter sp. [Gonzalez-Alfonso 2018]
- purification and concentration of CGTase by starch adsorption; Niallia circulans [Szerman 2007]
- rapid affinity purification; Niallia circulans [Rosso 2005]
- recombinant; Bacillus sp. (in: Bacteria), Anaerobranca gottschalkii [Hirano 2005, Thiemann 2004, Rahman 2006]
- recombinant enzyme; Geobacillus stearothermophilus, Thermococcus kodakarensis, Paenibacillus macerans [Fujiwara 1992b, Rashid 2002, Li 2010b]
- recombinant enzyme 25fold from Escherichia coli, by heat treatment at 60°C, hydrophobic interaction chromatography and starch adsorption, overview; Paenibacillus pabuli [Jemli 2008]
- recombinant enzyme from Escherichia coli strain BL21(DE3) inclusion bodies; Thermococcus sp. [Kelly 2009]
- recombinant enzyme from Escherichia coli strain DH5alpha; Niallia circulans [Costa 2009]
- recombinant enzyme, cgtM gene product; Paenibacillus macerans [Fujiwara 1992b]
- recombinant enzymes, partially; Geobacillus stearothermophilus [Fujiwara 1992a]
- recombinant fusion protein; Paenibacillus sp. [Kaulpiboon 2010b]
- recombinant His-tagged wild-type and mutant enzymes from Escherichia coli strain BL21 (DE3) by nickel affinity chromatography; Paenibacillus macerans [Li 2009a]
- recombinant His-tagged wild-type and mutant enzymes from Escherichia coli strain BL21(DE3) by nickel affinity chromatography; Paenibacillus macerans [Li 2009c]
- Sepharose 4B column chromatography; Paenibacillus barengoltzii [Castillo 2018]
- strain 1011, wild-type and mutants; Bacillus sp. (in: Bacteria) [Nakamura 1994]
- wild-type and mutant enzymes; Geobacillus stearothermophilus [Lee 2002]
- wild-type and recombinant enzymes; Paenibacillus macerans [Jeang 1999]
- wild-type enzyme and mutant enzymes H59Q, Y96M, 90-PPI-92, and DELTA(154160) expressed in Escherichia coli; Cytobacillus firmus [Lee 2003]

Renaturation:
- recombinant CGTase from inclusion bodies by solubilization in 6 M urea, refolded by dialysis and heated to 80°C for 20 min; Thermococcus sp. [Kelly 2009]

Application:
- agriculture (cyclodextrin production, agriculture chemistry); Paenibacillus illinoisensis [Doukyu 2003]
- food industry (cyclodextrins are frequently utilized chemical substances in the food, pharmaceutical, cosmetics, and chemical industries. An enzymatic process for cyclodextrin production is developed by utilizing sucrose as raw material instead of corn starch. Cyclodextrin glucanotransferase from Paenibacillus macerans is applied to produce the cyclodextrins from linear alpha-(1,4)-glucans, which are obtained by Neisseria polysaccharea amylosucrase treatment on sucrose. The greatest cyclodextrin yield (21.1%, w/w) is achieved from a one-pot dual enzyme reaction at 40°C for 24 h. The maximum level of cyclodextrin production (15.1 mg/ml) is achieved with 0.5 M sucrose in a simultaneous mode of dual enzyme reaction, whereas the reaction with 0.1 M sucrose is the most efficient with regard to conversion yield. Dual enzyme synthesis of cyclodextrins is successfully carried out with no need of starch material. Efficient bioconversion process that does not require the high temperature necessary for starch liquefaction by thermostable alpha-amylase in conventional industrial processing); Paenibacillus macerans [Koh 2016]
- food industry (the enzyme can be used in the bread-baking process since its addition in the dough mix improved significantly the loaf volume and decreased the firmness of bread during storage); Paenibacillus pabuli [Jemli 2007]
- food industry (the enzyme improves the sweetness and edulcorant quality of stevioside); Paenibacillus sp. [Yu 2015]
- food industry (the enzyme leads to an improvement in the technological quality of gluten-free laminated baked products); Bacillus sp. (in: Bacteria) [de la Horra 2018]
- industry (cyclodextrin glucanotransferases are industrially important enzymes that produce a mixture of cyclic alpha-(1,4)-linked oligosaccharides, cyclodextrins, from starch, overview. Use of complexing agents during cyclodextrin synthesis and the variation in solubility of the different cyclodextrins to allow selective precipitation. Usage of the enzyme as immobilized biocatalyst); Brevibacillus brevis, Geobacillus stearothermophilus, Priestia megaterium, Klebsiella pneumoniae, Bacillus sp. (in: Bacteria), Bacillus licheniformis, Niallia circulans, Paenibacillus macerans, Thermoanaerobacterium thermosulfurigenes, Cytobacillus firmus, Thermoanaerobacter sp., Bacillus ohbensis, Paenibacillus illinoisensis, Paenibacillus sp., Alkalihalobacillus clausii, Anaerobranca gottschalkii, Evansella clarkii, Salipaludibacillus agaradhaerens, Paenibacillus campinasensis, Paenibacillus pabuli, Paenibacillus graminis [Leemhuis 2010]
- industry (cyclodextrins are frequently utilized chemical substances in the food, pharmaceutical, cosmetics, and chemical industries. An enzymatic process for cyclodextrin production is developed by utilizing sucrose as raw material instead of corn starch. Cyclodextrin glucanotransferase from Paenibacillus macerans is applied to produce the cyclodextrins from linear alpha-(1,4)-glucans, which are obtained by Neisseria polysaccharea amylosucrase treatment on sucrose. The greatest cyclodextrin yield (21.1%, w/w) is achieved from a one-pot dual enzyme reaction at 40°C for 24 h. The maximum level of cyclodextrin production (15.1 mg/ml) is achieved with 0.5 M sucrose in a simultaneous mode of dual enzyme reaction, whereas the reaction with 0.1 M sucrose is the most efficient with regard to conversion yield. Dual enzyme synthesis of cyclodextrins is successfully carried out with no need of starch material. Efficient bioconversion process that does not require the high temperature necessary for starch liquefaction by thermostable alpha-amylase in conventional industrial processing); Paenibacillus macerans [Koh 2016]
- nutrition; Bacillus licheniformis, Niallia circulans, Weizmannia coagulans, Salimicrobium halophilum, Paenibacillus macerans [Fujiwara 1992b, Shibuya 1993, Nakamura 1994, Tonkova 1998, Lee 2002]
- nutrition (application as antistaling agent, retards the deterioration process in bread); Geobacillus stearothermophilus [Lee 2002]
- nutrition (important enzyme in food industry); Geobacillus stearothermophilus, Bacillus sp. (in: Bacteria), Paenibacillus macerans, Thermococcus sp., Paenibacillus illinoisensis [Fujiwara 1992b, Shibuya 1993, Nakamura 1994, Tonkova 1998, Tachibana 1999, Doukyu 2003]
- nutrition (used for producing linear oligosaccharides, serving as sweeteners); Geobacillus stearothermophilus, Weizmannia coagulans, Bacillus licheniformis, Niallia circulans, Paenibacillus macerans, Alkalihalobacillus alcalophilus, Thermoactinomyces vulgaris, Salimicrobium halophilum [Abelyan 2002]
- pharmacology (important enzyme in pharmaceutical industry); Geobacillus stearothermophilus, Bacillus sp. (in: Bacteria), Paenibacillus macerans, Thermococcus sp., Paenibacillus illinoisensis [Fujiwara 1992b, Shibuya 1993, Nakamura 1994, Tonkova 1998, Tachibana 1999, Doukyu 2003]
- synthesis; Geobacillus stearothermophilus, Paenibacillus macerans, Alkalihalobacillus alcalophilus, Bacillus sp. (in: Bacteria), Niallia circulans, Bacillus licheniformis, Weizmannia coagulans, Salimicrobium halophilum [Bovetto 1992a, Tomita 1993, Nakamura 1994, Tonkova 1998, Tachibana 1999]
- synthesis (ATCC 21783, enzyme is becoming commercially important since cyclodextrins have found various practical applications); Niallia circulans [Maekelae 1988]
- synthesis (CGTase is an important industrial enzyme, unique in its capacity to convert starch and related substrates into cyclodextrins through cyclization, an intramolecular transglycosylation reaction); Lysinibacillus sphaericus [Moriwaki 2009]
- synthesis (CGTases is used to catalyze cyclomaltooligosaccharides/cyclodextrins production in important industrial processes); Niallia circulans [Costa 2009]
- synthesis (application of immobilized enzyme is practically important for continous production of cyclodextrins, broad activity maximum is advantageous for industrial operations, immobilized enzyme is able to work at maximum efficiency at lower temperatures); Paenibacillus macerans [Ivony 1983]
- synthesis (chemical industry); Paenibacillus macerans [Tonkova 1998]
- synthesis (constructing proteins having new properties of industrial importance); Geobacillus stearothermophilus, Weizmannia coagulans, Bacillus licheniformis, Niallia circulans, Paenibacillus macerans, Alkalihalobacillus alcalophilus, Thermoactinomyces vulgaris, Salimicrobium halophilum [Abelyan 2002]
- synthesis (cyclodextrin glucanotransferases are industrially important enzymes that produce a mixture of cyclic alpha-(1,4)-linked oligosaccharides, cyclodextrins, from starch, overview. Use of complexing agents during cyclodextrin synthesis and the variation in solubility of the different cyclodextrins to allow selective precipitation. Usage of the enzyme as immobilized biocatalyst); Brevibacillus brevis, Geobacillus stearothermophilus, Priestia megaterium, Klebsiella pneumoniae, Bacillus sp. (in: Bacteria), Bacillus licheniformis, Niallia circulans, Paenibacillus macerans, Thermoanaerobacterium thermosulfurigenes, Cytobacillus firmus, Thermoanaerobacter sp., Bacillus ohbensis, Paenibacillus illinoisensis, Paenibacillus sp., Alkalihalobacillus clausii, Anaerobranca gottschalkii, Evansella clarkii, Salipaludibacillus agaradhaerens, Paenibacillus campinasensis, Paenibacillus pabuli, Paenibacillus graminis [Leemhuis 2010]
- synthesis (efficient synthesis of a long carbohydrate chain alkyl glycoside catalyzed by CGTase, the equilibrium lays to 80% on the side of dodecyl-beta-D-maltooctaoside production when the enzyme from Bacillus macerans is used as biocatalyst, method evaluation, overview); Paenibacillus macerans [Svensson 2009]
- synthesis (enzymatic synthesis of glycosides such as maltooligosyl sucrose, glycosyl stevioside and glycosyl ascorbic acid); Geobacillus stearothermophilus [Shibuya 1993]

References:
[Kitahata 1974] Kitahata, S.; Tsuyama, N.; Okada, S. Purification and some properties of cyclodextrin glycosyltransferase from a strain of Bacillus species (1974), Agric. Biol. Chem., 38, 387-393.
[Nakamura 1976] Nakamura, N.; Horikoshi, K. Purification and properties of neutral-cyclodextrin glycosyl-transferase of an alkalophilic Bacillus sp. (1976), Agric. Biol. Chem., 40, 1785-1791.
[Ivony 1983] Ivony, K.; Szajani, B.; Seres, G. Immobilization of starch-degrading enzymes. I. A comparative study on soluble and immobilized cyclodextrin glycosyltransferase (1983), J. Appl. Biochem., 5, 158-164.
[Kato 1984] Kato, T.; Horikoshi, K. Immobilzed cyclomaltodextrin glucanotransferase of an alkalophilic Bacillus sp. No. 38-2 (1984), Biotechnol. Bioeng., 26, 595-598.
[Nomoto 1986] Nomoto, M.; Chen, C.C.; Sheu, D.C. Purification and characterization of cyclodextrin glucanotransferase from an alkalophilic bacterium of Taiwan (1986), Agric. Biol. Chem., 50, 2701-2707.
[Maekelae 1988] Maekelae, M.; Mattsson, P.; Schinina, M.E.; Korpela, T. Purification and properties of cyclomaltodextrin glucanotransferase from an alkalophilic Bacillus (1988), Biotechnol. Appl. Biochem., 10, 414-427.
[Pongsawasdi 1988] Pongsawasdi, P.; Yagisawa, M. Purification and properties of cyclomaltodextrin glucanotransferase from Bacillus circulans (1988), Agric. Biol. Chem., 52, 1099-1103.
[Bovetto 1992a] Bovetto, L.J.; Backer, D.P.; Villette, J.R.; Sicard, P.J.; Bouquelet, S.J.L. Cyclomaltodextrin glucanotransferase from Bacillus circulans E 192. I. Purification and characterization of the enzyme (1992), Biotechnol. Appl. Biochem., 15, 48-58.
[Fujiwara 1992a] Fujiwara, S.; Kakihara, H.; Sakaguchi, K.; Imanaka, T. Analysis of mutations in cyclodextrin glucanotransferase from Bacillus stearothermophilus which affect cyclization characteristics and thermostability (1992), J. Bacteriol., 174, 7478-7481.
[Fujiwara 1992b] Fujiwara, S.; Kakihara, H.; Woo, K.B.; Lejeune, A.; Kanemoto, M.; Sakaguchi, K.; Imanaka, T. Cyclization characteristics of cyclodextrin glucanotransferase are conferred by the NH2-terminal region of the enzyme (1992), Appl. Environ. Microbiol., 58, 4016-4025.
[Shibuya 1993] Shibuya, T.; Miwa, Y.; Nakano, M.; Yamauchi, T.; Chaen, H.; Sakai, S.; Kurimoto, M. Enzymatic synthesis of a novel trisaccharide, glucosyl lactoside (1993), Biosci. Biotechnol. Biochem., 57, 56-60.
[Tomita 1993] Tomita, K.; Kaneda, M.; Kawamura, K.; Nakanishi, K. Purification and properties of a cyclodextrin glucanotransferase from Bacillus autolyticus 11149 and selective formation of beta-cyclodextrin (1993), J. Ferment. Bioeng., 75, 89-92.
[Villette 1993] Villette, J.R.; Helbecque, N.; Albani, J.R.; Sicard, P.J.; Bouquelet, J.L. Cyclomaltodextrin glucanotransferase from Bacillus circulans E 192: nitration with tetranitromethane (1993), Biotechnol. Appl. Biochem., 17, 205-216.
[Nakamura 1994] Nakamura, A.; Haga, K.; Yamane, K. Four aromatic residues in the active center of cyclodextrin glucanotransferase from alkalophilic Bacillus sp. 1011: effects of replacements on substrate binding and cyclization characteristics (1994), Biochemistry, 33, 9929-9936.
[Ferrarotti 1996] Ferrarotti, S.A.; Rosso, A.M.; Marechal, M.A.; Krymkiewicz, N.; Marechal, L.R. Isolation of two strains (S-R type) of Bacillus circulans and purification of a cyclomaltodextrin-glucanotransferase (1996), Cell. Mol. Biol., 42, 653-657.
[Tonkova 1998] Tonkova, A. Bacterial cyclodextrin glucanotransferase (1998), Enzyme Microb. Technol., 22, 678-686.
[Jeang 1999] Jeang, C.L.; Wung, C.H.; Chang, B.Y.; Yeh, S.S.; Lour, D.W. Characterization of the Bacillus macerans cyclodextrin glucanotransferase overexpressed in Escherichia coli (1999), Proc. Natl. Sci. Counc. Repub. China B, 23, 62-68.
[Tachibana 1999] Tachibana, Y.; Kuramura, A.; Shirasaka, N.; Suzuki, Y.; Yamamoto, T.; Fujiwara, S.; Takagi, M.; Imanaka, T. Purification and characterization of an extremely thermostable cyclomaltodextrin glucanotransferase from a newly isolated hyperthermophilic archaeon, a Thermococcus sp (1999), Appl. Environ. Microbiol., 65, 1991-1997.
[Yamamoto 1999] Yamamoto, T.; Shiraki, K.; Fujiwara, S.; Takagi, M.; Fukui, K.; Imanaka, T. In vitro heat effect on functional and conformational changes of cyclodextrin glucanotransferase from hyperthermophilic archaea (1999), Biochem. Biophys. Res. Commun., 265, 57-61.
[Abelyan 2002] Abelyan, V.A.; Balayan, A.M.; Manukyan, L.S.; Afyan, K.B.; Meliksetyan, V.S.; Andreasyan, N.A.; Markosyan, A.A. Characteristics of cyclodextrin production using cyclodextrin glucanotransferases from various groups of microorganisms (2002), Appl. Biochem. Microbiol., 38, 616-624.
[Lee 2002] Lee, S.H.; Kim, Y.W.; Lee, S.; Auh, J.H.; Yoo, S.S.; Kim, T.J.; Kim, J.W.; Kim, S.T.; Rho, H.J.; Choi, J.H.; Kim, Y.B.; Park, K.H. Modulation of cyclizing activity and thermostability of cyclodextrin glucanotransferase and its application as an antistaling enzyme (2002), J. Agric. Food Chem., 50, 1411-1415.
[Rashid 2002] Rashid, N.; Cornista, J.; Ezaki, S.; Fukui, T.; Atomi, H.; Imanaka, T. Characterization of an archaeal cyclodextrin glucanotransferase with a novel C-terminal domain (2002), J. Bacteriol., 184, 777-784.
[Doukyu 2003] Doukyu, N.; Kuwahara, H.; Aono, R. Isolation of Paenibacillus illinoisensis that produces cyclodextrin glucanotransferase resistant to organic solvents (2003), Biosci. Biotechnol. Biochem., 67, 334-340.
[Hirano 2005] Hirano, K.; Ishihara, T.; Ogasawara, S.; Maeda, H.; Abe, K.; Nakajima, T.; Yamagata, Y. Molecular cloning and characterization of a novel gamma-CGTase from alkalophilic Bacillus sp. (2005), Appl. Microbiol. Biotechnol., 70, 193-201.
[Thiemann 2004] Thiemann, V.; Donges, C.; Prowe, S.G.; Sterner, R.; Antranikian, G. Characterisation of a thermoalkali-stable cyclodextrin glycosyltransferase from the anaerobic thermoalkaliphilic bacterium Anaerobranca gottschalkii (2004), Arch. Microbiol., 182, 226-235.
[Rosso 2005] Rosso, A.; Ferrarotti, S.; Miranda, M.V.; Krymkiewicz, N.; Nudel, B.C.; Cascone, O. Rapid affinity purification processes for cyclodextrin glycosyltransferase from Bacillus circulans (2005), Biotechnol. Lett., 27, 1171-1175.
[Lee 2003] Lee, K.W.; Shin, H.D.; Lee, Y.H. Catalytic function and affinity purification of site-directed mutant beta-cyclodextrin glucanotransferase from alkalophilic Bacillus firmus var. alkalophilus (2003), J. Mol. Catal. B, 26, 157-165.
[Wang 2006] Wang, Z.; Qi, Q.; Wang, P.G. Engineering of cyclodextrin glucanotransferase on the cell surface of Saccharomyces cerevisiae for improved cyclodextrin production (2006), Appl. Environ. Microbiol., 72, 1873-1877.
[Szerman 2007] Szerman, N.; Schroh, I.; Rossi, A.L.; Rosso, A.M.; Krymkiewicz, N.; Ferrarotti, S.A. Cyclodextrin production by cyclodextrin glycosyltransferase from Bacillus circulans DF 9R (2007), Biores. Technol., 98, 2886-2891.
[Rahman 2006] Rahman, K.; Illias, R.M.; Hassan, O.; Mahmood, N.A.; Rashid, N.A. Molecular cloning of a cyclodextrin glucanotransferase gene from alkalophilic Bacillus sp. TS1-1 and characterization of the recombinant enzyme (2006), Enzyme Microb. Technol., 39, 74-84.
[Vassileva 2007] Vassileva, A.; Atanasova, N.; Ivanova, V.; Dhulster, P.; Tonkova, A. Characterisation of cyclodextrin glucanotransferase from Bacillus circulans ATCC 21783 in terms of cyclodextrin production (2007), Ann. Microbiol., 57, 609-615.
[Alves-Prado 2007] Alves-Prado, H.F.; Gomes, E.; da Silva, R. Purification and characterization of a cyclomaltodextrin glucanotransferase from Paenibacillus campinasensis strain H69-3 (2007), Appl. Biochem. Biotechnol., 137-140, 41-55.
[Pishtiyski 2008] Pishtiyski, I.; Popova, V.; Zhekova, B. Characterization of cyclodextrin glucanotransferase produced by Bacillus megaterium (2008), Appl. Biochem. Biotechnol., 144, 263-272.
[Jemli 2007] Jemli, S.; Ben Messaoud, E.; Ayadi-Zouari, D.; Naili, B.; Khemakhem, B.; Bejar, S. A beta-cyclodextrin glycosyltransferase from a newly isolated Paenibacillus pabuli US132 strain: purification, properties and potential use in bread-making (2007), Biochem. Eng. J., 34, 44-50.
[Jung 2007] Jung, S.; Kim, T.; Lee, K.; Lee, Y. Catalytic properties of beta -cyclodextrin glucanotransferase from alkalophilic Bacillus sp. BL-12 and intermolecular transglycosylation of stevioside (2007), Biotechnol. Bioprocess Eng., 12, 207-212.
[Charoensakdi 2007] Charoensakdi, R.; Murakami, S.; Aoki, K.; Rimphanitchayakit, V.; Limpaseni, T. Cloning and expression of cyclodextrin glycosyltransferase gene from Paenibacillus sp. T16 isolated from hot spring soil in northern Thailand (2007), J. Biochem. Mol. Biol., 40, 333-340.
[Jemli 2008] Jemli, S.; Ben Messaoud, E.; Ben Mabrouk, S.; Bejar, S. The cyclodextrin glycosyltransferase of Paenibacillus pabuli US132 strain: molecular characterization and overproduction of the recombinant enzyme (2008), J. Biomed. Biotechnol., 2008, 692573.
[Moriwaki 2007] Moriwaki, C.; Costa, G.L.; Pazzetto, R.; Zanin, G.M.; Moraes, F.F.; Portilho, M.; Matioli, G. Production and characterization of a new cyclodextrin glycosyltransferase from Bacillus firmus isolated from Brazilian soil (2007), Process Biochem., 42, 1384-1390.
[Li 2009a] Li, Z.; Zhang, J.; Wang, M.; Gu, Z.; Du, G.; Li, J.; Wu, J.; Chen, J. Mutations at subsite -3 in cyclodextrin glycosyltransferase from Paenibacillus macerans enhancing alpha-cyclodextrin specificity (2009), Appl. Microbiol. Biotechnol., 83, 483-490.
[Kelly 2009] Kelly, R.M.; Dijkhuizen, L.; Leemhuis, H. The evolution of cyclodextrin glucanotransferase product specificity (2009), Appl. Microbiol. Biotechnol., 84, 119-133.
[Li 2010a] Li, Z.; Gu, Z.; Wang, M.; Du, G.; Wu, J.; Chen, J. Delayed supplementation of glycine enhances extracellular secretion of the recombinant alpha-cyclodextrin glycosyltransferase in Escherichia coli (2010), Appl. Microbiol. Biotechnol., 85, 553-561.
[Leemhuis 2010] Leemhuis, H.; Kelly, R.M.; Dijkhuizen, L. Engineering of cyclodextrin glucanotransferases and the impact for biotechnological applications (2010), Appl. Microbiol. Biotechnol., 85, 823-835.
[Savergave 2008] Savergave, L.; Dhule, S.; Jogdand, V.; Nene, S.; Gadre, R. Production and single step purification of cyclodextrin glycosyltransferase from alkalophilic Bacillus firmus by ion exchange chromatography (2008), Biochem. Eng. J., 39, 510-515.
[Moriwaki 2009] Moriwaki, C.; Ferreira, L.; Rodella, J.; Matioli, G. A novel cyclodextrin glycosyltransferase from Bacillus sphaericus strain 41: production, characterization and catalytic properties (2009), Biochem. Eng. J., 48, 124-131.
[Svensson 2009] Svensson, D.; Ulvenlund, S.; Adlercreutz, P. Efficient synthesis of a long carbohydrate chain alkyl glycoside catalyzed by cyclodextrin glycosyltransferase (CGTase) (2009), Biotechnol. Bioeng., 104, 854-861.
[Costa 2009] Costa, H.; del Canto, S.; Ferrarotti, S.; de Jimenez Bonino, M.B. Structure-function relationship in cyclodextrin glycosyltransferase from Bacillus circulans DF 9R (2009), Carbohydr. Res., 344, 74-79.
[Li 2009c] Li, Z.F.; Zhang, J.Y.; Sun, Q.; Wang, M.; Gu, Z.B.; Du, G.C.; Wu, J.; Chen, J. Mutations of lysine 47 in cyclodextrin glycosyltransferase from Paenibacillus macerans enhance beta-cyclodextrin specificity (2009), J. Agric. Food Chem., 57, 8386-8391.
[Kaulpiboon 2010a] Kaulpiboon, J.; Pongsawasdi, P.; Zimmermann, W. Altered product specificity of a cyclodextrin glycosyltransferase by molecular imprinting with cyclomaltododecaose (2010), J. Mol. Recognit., 23, 480-485.
[Li 2010b] Li, Z.; Li, B.; Gu, Z.; Du, G.; Wu, J.; Chen, J. Extracellular expression and biochemical characterization of alpha-cyclodextrin glycosyltransferase from Paenibacillus macerans (2010), Carbohydr. Res., 345, 886-892.
[Bautista 2012] Bautista, V.; Esclapez, J.; Perez-Pomares, F.; Martinez-Espinosa, R.M.; Camacho, M.; Bonete, M.J. Cyclodextrin glycosyltransferase: a key enzyme in the assimilation of starch by the halophilic archaeon Haloferax mediterranei (2012), Extremophiles, 16, 147-159.
[Kaulpiboon 2010b] Kaulpiboon, J.; Prasong, W.; Rimphanitchayakit, V.; Murakami, S.; Aoki, K.; Pongsawasdi, P. Expression and characterization of a fusion protein-containing cyclodextrin glycosyltransferase from Paenibacillus sp. A11 (2010), J. Basic Microbiol., 50, 427-435.
[Yue 2013] Yue, Y.; Liu, S.; Li, H.; Song, B.; Xie, T.; Sun, Y.; Chao, Y.; Qian, S. Crystallization and preliminary X-ray diffraction studies of Tyr167His mutant alpha-cyclodextrin glucanotransferase from Bacillus macerans (2013), Acta Crystallogr. Sect. F, 69, 1186-1189.
[Han 2013b] Han, R.; Liu, L.; Shin, H.; Chen, R.; Li, J.; Du, G.; Chen, J. Systems engineering of tyrosine 195, tyrosine 260, and glutamine 265 in cyclodextrin glycosyltransferase from Paenibacillus macerans to enhance maltodextrin specificity for 2-O-D-glucopyranosyl-L-ascorbic acid synthesis (2013), Appl. Environ. Microbiol., 79, 672-677.
[Elbaz 2015] Elbaz, A.F.; Sobhi, A.; ElMekawy, A. Purification and characterization of cyclodextrin beta-glucanotransferase from novel alkalophilic bacilli (2015), Bioprocess Biosyst. Eng., 38, 767-776.
[Rostinawati 2015] Rostinawati, T.; Riani, C.; Elfahmi, E.; Sumirtapura, Y.; Retnoningrum, D. Y93F substitution of cyclodextrin glucanotransferase from Bacillus sp. A2-5a and its enzyme characterization (2015), Biotechnology, 14, 181-187.
[Ara 2015] Ara, K.Z.; Lundemo, P.; Fridjonsson, O.H.; Hreggvidsson, G.O.; Adlercreutz, P.; Karlsson, E.N. A CGTase with high coupling activity using gamma-cyclodextrin isolated from a novel strain clustering under the genus Carboxydocella (2015), Glycobiology, 25, 514-523.
[Xie 2014] Xie, T.; Hou, Y.; Li, D.; Yue, Y.; Qian, S.; Chao, Y. Structural basis of a mutant Y195I alpha-cyclodextrin glycosyltransferase with switched product specificity from alpha-cyclodextrin to beta-/gamma-cyclodextrin (2014), J. Biotechnol., 182-183, 92-96.
[Koo 2015] Koo, Y.; Lee, H.; Jeon, H.; Choi, H.; Choung, W.; Shim, J. Development and characterization of cyclodextrin glucanotransferase as a maltoheptaose-producing enzyme using site-directed mutagenesis (2015), Protein Eng. Des. Sel., 28, 531-537.
[Lee 2013] Lee, Y.; Zhou, Y.; Park, D.; Chang, J.; Choi, Y. beta-Cyclodextrin production by the cyclodextrin glucanotransferase from Paenibacillus illinoisensis ZY-08: Cloning, purification, and properties (2013), World J. Microbiol. Biotechnol., 29, 865-873.
[Yu 2015] Yu, X.; Yang, J.; Li, B.; Yuan, H. High efficiency transformation of stevioside into a single mono-glycosylated product using a cyclodextrin glucanotransferase from Paenibacillus sp. CGMCC 5316 (2015), World J. Microbiol. Biotechnol., 31, 1983-1991.
[de la Horra 2018] de la Horra, A.; Steffolani, E.; Barrera, G.; Ribotta, P.; Leon, A. The role of cyclodextrinase and glucose oxidase in obtaining gluten-free laminated baked products (2018), Eur. Food Res. Technol., 244, 1341-1351 .
[Wang 2017] Wang, H.; Zhou, W.; Li, H.; Rie, B.; Piao, C. Improved activity of beta-cyclodextrin glycosyltransferase from Bacillus sp. N-227 via mutagenesis of the conserved residues (2017), 3 Biotech, 7, 149 .
[Han 2020] Han, R.; Ni, J.; Zhou, J.; Dong, J.; Xu, G.; Ni, Y. Engineering of cyclodextrin glycosyltransferase reveals pH-regulated mechanism of enhanced long-chain glycosylated sophoricoside specificity (2020), Appl. Environ. Microbiol., 86, e00004-20 .
[Tao 2020] Tao, X.; Su, L.; Wang, L.; Chen, X.; Wu, J. Improved production of cyclodextrin glycosyltransferase from Bacillus stearothermophilus NO2 in Escherichia coli via directed evolution (2020), Appl. Microbiol. Biotechnol., 104, 173-185 .
[Koh 2016] Koh, D.W.; Park, M.O.; Choi, S.W.; Lee, B.H.; Yoo, S.H. Efficient biocatalytic production of cyclodextrins by combined action of amylosucrase and cyclodextrin glucanotransferase (2016), J. Agric. Food Chem., 64, 4371-4375 .
[Xia 2017] Xia, L.; Bai, Y.; Mu, W.; Wang, J.; Xu, X.; Jin, Z. Efficient synthesis of glucosyl-beta-cyclodextrin from maltodextrins by combined action of cyclodextrin glucosyltransferase and amyloglucosidase (2017), J. Agric. Food Chem., 65, 6023-6029 .
[Gonzalez-Alfonso 2018] Gonzalez-Alfonso, J.L.; Leemans, L.; Poveda, A.; Jimenez-Barbero, J.; Ballesteros, A.O.; Plou, F.J. Efficient alpha-glucosylation of epigallocatechin gallate catalyzed by cyclodextrin glucanotransferase from Thermoanaerobacter species (2018), J. Agric. Food Chem., 66, 7402-7408 .
[Upadhyay 2019] Upadhyay, D.; Sharma, S.; Shrivastava, D.; Kulshreshtha, N.M. Production and characterization of beta-cyclodextrin glucanotransferase from Bacillus sp. ND1 (2019), J. Basic Microbiol., 59, 192-205 .
[Chen 2017] Chen, X.; Huang, L.; Sun, J.; Liu, J.; Wang, W.; Sun, M.; Hao, J. Production and characterization of a new alpha-cyclodextrin glycosyltransferase from a marine strain of Bacillus sp. Y112 (2017), J. Biobased Mat. Bioenergy, 11, 236-241 .
[Zhang 2017] Zhang, J.; Zhang, Y.; Li, M. High-level secretion and characterization of cyclodextrin glycosyltransferase in recombinant Komagataella phaffii (2017), J. Biotechnol., 259, 126-134 .
[Han 2017] Han, R.; Ge, B.; Jiang, M.; Xu, G.; Dong, J.; Ni, Y. High production of genistein diglucoside derivative using cyclodextrin glycosyltransferase from Paenibacillus macerans (2017), J. Ind. Microbiol. Biotechnol., 44, 1343-1354 .
[Sonnendecker 2017] Sonnendecker, C.; Wei, R.; Kurze, E.; Wang, J.; Oeser, T.; Zimmermann, W. Efficient extracellular recombinant production and purification of a Bacillus cyclodextrin glucanotransferase in Escherichia coli (2017), Microb. Cell Fact., 16, 87 .
[Castillo 2018] Castillo, J.; Caminata Landriel, S.; Sanchez Costa, M.; Taboga, O.A.; Berenguer, J.; Hidalgo, A.; Ferrarotti, S.A.; Costa, H. A single mutation in cyclodextrin glycosyltransferase from Paenibacillus barengoltzii changes cyclodextrin and maltooligosaccharides production (2018), Protein Eng. Des. Sel., 31, 399-407 .
[Jia 2018] Jia, X.; Ye, X.; Chen, J.; Lin, X.; Vasseur, L.; You, M. Purification and biochemical characterization of a cyclodextrin glycosyltransferase from Geobacillus thermoglucosidans CHB1 (2018), Starch Staerke, 70, 1700016 .